thallium acetate
Rattus, Comparative Toxicogenomics Database, MeSH C026995

Thallium acetate results in increased expression of protein:
- APAF1, BAD, CDKN1A, TP53 (PMID 15965099)

Thallium acetate results in decreased expression of protein:
- BCL2, BCL2L1, CDK2 (PMID 15965099)
